# References for The Shisa6 Regulator of Short-term Neuronal Synaptic Plasticity (Shisa) Family (TC 8.A.83)

Han, W., J. Li, K.A. Pelkey, S. Pandey, X. Chen, Y.X. Wang, K. Wu, L. Ge, T. Li, D. Castellano, C. Liu, L.G. Wu, R.S. Petralia, J.W. Lynch, C.J. McBain, and W. Lu. (2019). Shisa7 is a GABA receptor auxiliary subunit controlling benzodiazepine actions. Science 366: 246-250.
Kato, A.S. and J.M. Witkin. (2018). Auxiliary subunits of AMPA receptors: The discovery of a forebrain-selective antagonist, LY3130481/CERC-611. Biochem Pharmacol 147: 191-200.
Klaassen, R.V., J. Stroeder, F. Coussen, A.S. Hafner, J.D. Petersen, C. Renancio, L.J. Schmitz, E. Normand, J.C. Lodder, D.C. Rotaru, P. Rao-Ruiz, S. Spijker, H.D. Mansvelder, D. Choquet, and A.B. Smit. (2016). Shisa6 traps AMPA receptors at postsynaptic sites and prevents their desensitization during synaptic activity. Nat Commun 7: 10682.
Nagano, T., S. Takehara, M. Takahashi, S. Aizawa, and A. Yamamoto. (2006). Shisa2 promotes the maturation of somitic precursors and transition to the segmental fate in Xenopus embryos. Development 133: 4643-4654.
Pei, J. and N.V. Grishin. (2012). Unexpected diversity in Shisa-like proteins suggests the importance of their roles as transmembrane adaptors. Cell Signal 24: 758-769.
Schmitz, L.J.M., R.V. Klaassen, M. Ruiperez-Alonso, A.E. Zamri, J. Stroeder, P. Rao-Ruiz, J.C. Lodder, R.J. van der Loo, H.D. Mansvelder, A.B. Smit, and S. Spijker. (2017). The AMPA receptor-associated protein Shisa7 regulates hippocampal synaptic function and contextual memory. Elife 6:.
Yamamoto, A., T. Nagano, S. Takehara, M. Hibi, and S. Aizawa. (2005). Shisa promotes head formation through the inhibition of receptor protein maturation for the caudalizing factors, Wnt and FGF. Cell 120: 223-235.